S100a6 (MGI:MGI:1339467)
Organism: Mus musculus
Type: Gene Ontology causal activity model

Annotated activities:
- S100a6 has protein binding; input Cacybp [physical interaction: PMID 9572262]